Alfentanil
KEGG compound C08005

## Properties
- Formula: C21H32N6O3
- Exact mass: 416.2536
- Mol weight: 416.52

## Comment
- Same as: D07122

## Cross-references
- CAS: 71195-58-9
- PubChem: 10205
- ChEBI: 2569
- J-GLOBAL: J330.279B
